7,8-dihydroneopterin triphosphate biosynthesis in Erwinia tasmaniensis (strain DSM 17950 / CFBP 7177 / CIP 109463 / NCPPB 4357 / Et1/99)

Class: Cofactor biosynthesis

Sub-pathway: 7,8-dihydroneopterin triphosphate from GTP
Step 1 of 1: GTP cyclohydrolase 1, gene folE (ETA_12880), UniProt B2VII2, EC 3.5.4.16
  GTP + H2O = 7,8-dihydroneopterin 3'-triphosphate + formate + H(+) [RHEA:17473]
  Evidence for the pathway: by sequence model
